NFATC1 (Homo sapiens): relations recorded in Comparative Toxicogenomics Database
Pathway Commons computed the links between genes from records about chemicals. Many just mean that two genes share a chemical or a treatment in the cited papers.

NFATC1 controls expression of TNFSF10 [PMID 21603612].
NFATC1 has its expression controlled by CSF1; EIF2AK2 [PMID 27718290]; ESR2 [PMID 19059307]; NOG [PMID 27188386]; TNFSF11.
NFATC1 has its state changed by PPP3CA [PMID 8631904, 8799126, 10770799, 10860980, 11030334, 11080163 and 6 more]; TNFSF11.
NFATC1 is affected by 2,3,7,8-tetrachlorodibenzodioxine [PMID 19028555]; 4,4'-sulfonyldiphenol [PMID 31601247]; 4-hydroxynon-2-enal [PMID 12419474]; 5-aza-2'-deoxycytidine [PMID 17785578]; 5-azacytidine [PMID 20823114]; Aflatoxin B2 alpha [PMID 30157460]; Arsenic [PMID 25304211, 27838757]; Calcimycin [PMID 24244623]; FR900359 [PMID 37730182]; Licochalcone B [PMID 33647349]; N(alpha)-methyl-L-tryptophan [PMID 31054353]; Resveratrol [PMID 16267019, 23557933]; U0126 [PMID 29528074]; Zinc deficiency [PMID 18593933]; aflatoxin B1 [PMID 30157460]; alpha-naphthoflavone [PMID 19028555]; apocynin [PMID 22564430]; arsenite(3-) [PMID 22564430]; benzene [PMID 19162166]; benzo[a]pyrene [PMID 20064835, 27901495, 30157460]; benzo[e]pyrene [PMID 30157460]; bisphenol A [PMID 31601247]; cisplatin [PMID 27392435]; copper(II) oxide [PMID 22077320]; copper(II) sulfate [PMID 19549813].
NFATC1 is affected by cyclosporin A [PMID 19028555, 24244623]; deoxynivalenol [PMID 21074547, 22846391]; dibenziodolium [PMID 22564430]; dioxygen [PMID 19028555]; dorsomorphin [PMID 27188386]; doxorubicin [PMID 29803840]; entinostat [PMID 26272509, 27188386]; formaldehyde [PMID 17938736]; fulvestrant [PMID 31601247]; harmine [PMID 25751815]; hydroxychloroquine [PMID 28793932]; lipopolysaccharide [PMID 27718290]; methapyrilene [PMID 30157460]; niclosamide [PMID 26792726]; ochratoxin A [PMID 29098329]; perfluorohexanesulfonic acid [PMID 25812627]; perfluorononanoic acid [PMID 25812627]; perfluorooctane-1-sulfonic acid [PMID 25812627, 30738844]; perfluorooctanoic acid [PMID 25812627]; pesticide [PMID 28396702]; phorbol 13-acetate 12-myristate [PMID 24244623]; raloxifene hydrochloride [PMID 19059307]; rotenone [PMID 19900598]; ruxolitinib [PMID 22941906]; silicon dioxide [PMID 23806026, 25895662].
NFATC1 is affected by sodium arsenite [PMID 29528074]; tamoxifen [PMID 19059307]; tert-butyl hydroperoxide [PMID 12419474]; thapsigargin [PMID 10898953]; tofacitinib [PMID 22941906]; valproic acid [PMID 25979313, 28001369, 28853863, 29154799, 29201983, 29501571].
NFATC1 is in a complex with BRD4.